dimethyl sulfone degradation (MetaCyc pathway)

1 reaction in ModelSEED biochemistry, ordered through shared intermediates.

1. H2O + NAD + DMSO <=> NADH + H+ + Dimethyl sulfone
  dimethylsulfone reductase, rxn16340; EC 1.8.1.17

Classes: Sulfur Compound Metabolism; Inorganic Nutrient Metabolism; Degradation/Utilization/Assimilation

Contained in: superpathway of dimethylsulfone degradation